T-box(Ala) regulon
Clostridium botulinum A str. ATCC 3502, RegPrecise 3

Biological process: Amino acid metabolism
Effector: Ala-tRNA
Regulator family: RF00230
Regulog: T-box(Ala) - Clostridiaceae
Regulator type: RNA regulatory element
Size: 1 genes in 1 operons
Method: comparative genomics reconstruction; positions are relative to the first gene's start codon

Regulated operons:
Operon alaS
  Element: ATATATAGTGATGAT... at -234 (score 90.3)
  alaS (CBO2564): Alanyl-tRNA synthetase (EC 6.1.1.7)
